CCNA2
Type: protein
Organism: Homo sapiens
Identifier: P20248
Protein name: Cyclin-A2

Targets:
- CCNA2 is a component of CyclinA2/CDK1 (complex). PMID 29870721
- CCNA2 is a component of CyclinA2/CDK18 (complex). PMID 33781185
- CCNA2 is a component of CyclinA2/CDK2 (complex). PMID 19056339